Tec-Campos2020 - Azotobacter vinelandii DJ metabolism (BioModels MODEL2204190001): Reactions with no subsystem (part 1 of 9)
Organism: Azotobacter vinelandii
1336 reactions and 902 genes.

- H2O + CO2 <=> H+ + Bicarbonate in the cytosol. HCO3 equilibration reaction (EC 4.2.1.1), encoded by Avin_01060.
- Acetyl-CoA + ATP + Bicarbonate => H+ + ADP + Phosphate + Malonyl CoA in the cytosol. Acetyl-CoA carboxylase (EC 6.4.1.2), encoded by (Avin_34190 and Avin_06960 and Avin_02050) or Avin_06950 or (Avin_49520 and Avin_38830).
- Malonyl CoA + Acyl carrier protein <=> CoA + Malonyl-[acyl-carrier protein] in the cytosol. Malonyl-CoA-ACP transacylase (EC 2.3.1.-, 2.3.1.0, 2.3.1.39), encoded by Avin_14930 and Avin_14910.
- H+ + Malonyl-[acyl-carrier protein] => Acetyl-ACP + CO2 in the cytosol. Malonyl-ACP decarboxylase (EC 2.3.1, 4.1.1.87), encoded by Avin_29060.
- H+ + Acetyl-ACP + Malonyl-[acyl-carrier protein] => Acetoacetyl-ACP + CO2 + Acyl carrier protein in the cytosol. Beta-ketoacyl-ACP synthase (EC 2.3.1.-, 2.3.1.179, 2.3.1.180), encoded by Avin_29060 or Avin_14940.
- ATP + Tetradecanoate (n-C14:0) + Acyl carrier protein => Diphosphate + Myristoyl-ACP (n-C14:0ACP) + AMP in the cytosol. Acyl-[acyl-carrier-protein] synthetase (n-C14:0) (EC 6.2.1.20), encoded by Avin_14930 and Avin_01340.
- KDO(2)-lipid IV(A) with laurate + Myristoyl-ACP (n-C14:0ACP) => KDO(2)-lipid (A) + Acyl carrier protein in the cytosol. Endotoxin Synthesis (myristoyl transferase) (EC 2.3.1.243), encoded by Avin_34960.
- ATP + Tetradecenoate (n-C14:1) + Acyl carrier protein => Cis-tetradec-7-enoyl-[acyl-carrier protein] (n-C14:1) + Diphosphate + AMP in the cytosol. Acyl-[acyl-carrier-protein] synthetase  (n-C14:1) (EC 6.2.1.20), encoded by Avin_14930 and Avin_01340.
- H+ + Cis-tetradec-7-enoyl-[acyl-carrier protein] (n-C14:1) + Malonyl-[acyl-carrier protein] => 3-oxo-cis-palm-9-eoyl-[acyl-carrier protein] + CO2 + Acyl carrier protein in the cytosol. 3-oxoacyl-[acyl-carrier-protein] synthase (n-C16:1) (EC 2.3.1.41), encoded by Avin_29060.
- H+ + 3-oxo-cis-palm-9-eoyl-[acyl-carrier protein] + NADPH => (R)-3-hydroxy-cis-palm-9-eoyl-[acyl-carrier protein] + NADP+ in the cytosol. 3-oxoacyl-[acyl-carrier-protein] reductase (n-C16:1) (EC 1.1.1.100), encoded by Avin_14920 or Avin_23650.
- (R)-3-hydroxy-cis-palm-9-eoyl-[acyl-carrier protein] => Trans-3-cis-9-palmitoleoyl-[acyl-carrier protein] + H2O in the cytosol. 3-hydroxyacyl-[acyl-carrier-protein] dehydratase (n-C16:1) (EC 4.2.1.61), encoded by Avin_29050 or Avin_38880.
- H+ + Trans-3-cis-9-palmitoleoyl-[acyl-carrier protein] + NADH => NAD+ + Cis-hexadec-9-enoyl-[acyl-carrier protein] (n-C16:1) in the cytosol. Enoyl-[acyl-carrier-protein] reductase (NADH) (n-C16:1) (EC 1.3.1.9), encoded by Avin_29690 or Avin_44040.
- Cis-hexadec-9-enoyl-[acyl-carrier protein] (n-C16:1) + KDO(2)-lipid IV(A) => KDO(2)-lipid IV(A) with palmitoleoyl + Acyl carrier protein in the cytosol. Endotoxin Synthesis (palmitoleoyl ACP), encoded by Avin_35100.
- ATP + Hexadecanoate (n-C16:0) + Acyl carrier protein => Diphosphate + AMP + Palmitoyl-ACP (n-C16:0ACP) in the cytosol. Acyl-[acyl-carrier-protein] synthetase  (n-C16:0) (EC 6.2.1.20), encoded by Avin_14930 and Avin_01340.
- Glycerol 3-phosphate + Palmitoyl-ACP (n-C16:0ACP) => 1-hexadecanoyl-sn-glycerol 3-phosphate + Acyl carrier protein in the cytosol. Glycerol-3-phosphate acyltransferase (C16:0) (EC 2.3.1.15), encoded by Avin_14930 or Avin_41290 or Avin_46960.
- 1-hexadecanoyl-sn-glycerol 3-phosphate + Palmitoyl-ACP (n-C16:0ACP) => 1,2-dihexadecanoyl-sn-glycerol 3-phosphate + Acyl carrier protein in the cytosol. 1-hexadecanoyl-sn-glycerol 3-phosphate O-acyltransferase (n-C16:0) (EC 2.3.1.51), encoded by Avin_00080 or Avin_06030 or Avin_37770.
- Hexadecenoate (n-C16:1) + ATP + Acyl carrier protein => Cis-hexadec-9-enoyl-[acyl-carrier protein] (n-C16:1) + Diphosphate + AMP in the cytosol. Acyl-[acyl-carrier-protein] synthetase  (n-C16:1), encoded by Avin_14930 and Avin_01340.
- H+ + Cis-hexadec-9-enoyl-[acyl-carrier protein] (n-C16:1) + Malonyl-[acyl-carrier protein] => 3-oxo-cis-vacc-11-enoyl-[acyl-carrier protein] + CO2 + Acyl carrier protein in the cytosol. 3-oxoacyl-[acyl-carrier-protein] synthase (n-C18:1) (EC 2.3.1.179), encoded by Avin_14940.
- H+ + 3-oxo-cis-vacc-11-enoyl-[acyl-carrier protein] + NADPH => NADP+ + (R)-3-hydroxy-cis-vacc-11-enoyl-[acyl-carrier protein] in the cytosol. 3-oxoacyl-[acyl-carrier-protein] reductase (n-C18:1) (EC 1.1.1.100), encoded by Avin_14920 or Avin_23650.
- (R)-3-hydroxy-cis-vacc-11-enoyl-[acyl-carrier protein] => Trans-3-cis-11-vacceoyl-[acyl-carrier protein] + H2O in the cytosol. 3-hydroxyacyl-[acyl-carrier-protein] dehydratase (n-C18:1) (EC 4.2.1.61), encoded by Avin_29050 or Avin_38880.
- H+ + Trans-3-cis-11-vacceoyl-[acyl-carrier protein] + NADH => NAD+ + Cis-octadec-11-enoyl-[acyl-carrier protein] (n-C18:1) in the cytosol. Enoyl-[acyl-carrier-protein] reductase (NADH) (n-C18:1) (EC 1.3.1.9), encoded by Avin_29690 or Avin_44040.
- Glycerol 3-phosphate + Cis-octadec-11-enoyl-[acyl-carrier protein] (n-C18:1) => 1-octadec-11-enoyl-sn-glycerol 3-phosphate + Acyl carrier protein in the cytosol. Glycerol-3-phosphate acyltransferase (C18:1) (EC 2.3.1.15), encoded by Avin_14930 or Avin_41290 or Avin_46960.
- UDP-N-acetyl-D-glucosamine + (R)-3-Hydroxytetradecanoyl-[acyl-carrier protein] <=> UDP-3-O-(3-hydroxytetradecanoyl)-N-acetylglucosamine + Acyl carrier protein in the cytosol. UDP-N-acetylglucosamine acyltransferase (EC 2.3.1.129), encoded by Avin_14930 and Avin_38870.
- Acetyl-CoA + Acyl carrier protein <=> Acetyl-ACP + CoA in the cytosol. Acetyl-CoA ACP transacylase (EC 2.3.1.-, 2.3.1.179, 2.3.1.180), encoded by (Avin_14930 and Avin_22240) or (Avin_14930 and Avin_05510) or (Avin_14930 and Avin_29060) or (Avin_14930 and Avin_29450).
- Acetyl-ACP + Malonate => Acetate + Malonyl-[acyl-carrier protein] in the cytosol. Malonyl-ACP transferase (EC 2.3.1.187), encoded by Avin_10280.
- Acetate + ATP + CoA => Acetyl-CoA + Diphosphate + AMP in the cytosol. Acetyl-CoA synthetase (EC 6.2.1.1), encoded by Avin_10660 or Avin_34530 or Avin_42750.
- Acetyl-CoA + H2O + Oxaloacetate => H+ + Citrate + CoA in the cytosol. Citrate synthase (EC 2.3.3.1, 2.3.3.16, 2.3.3.3), encoded by Avin_29820.
- Citrate <=> H2O + Cis-Aconitate in the cytosol. Aconitase (half-reaction A, Citrate hydro-lyase) (EC 4.2.1.3), encoded by Avin_23470 or Avin_20040 or Avin_23230.
- H2O + Cis-Aconitate <=> Isocitrate in the cytosol. Aconitase (half-reaction B, Isocitrate hydro-lyase) (EC 4.2.1.3), encoded by Avin_23470 or Avin_20040 or Avin_23230.
- NADP+ + Isocitrate <=> 2-Oxoglutarate + NADPH + CO2 in the cytosol. Isocitrate dehydrogenase (NADP) (EC 1.1.1.42), encoded by Avin_28310.
- 2-Oxoglutarate + L-Alanine <=> L-Glutamate + Pyruvate in the cytosol. L-alanine transaminase (EC 2.6.1.2), encoded by Avin_15420 or Avin_23430.
- 4-Methyl-2-oxopentanoate + L-Glutamate => 2-Oxoglutarate + L-Leucine in the cytosol. Leucine transaminase (irreversible) (EC 2.6.1.42, 2.6.1.6, 2.6.1.67), encoded by Avin_44880.
- 2-Oxoglutarate + L-Aspartate <=> L-Glutamate + Oxaloacetate in the cytosol. Aspartate transaminase (EC 2.6.1.1), encoded by Avin_21440.
- ATP + L-Glutamate + TRNA (Glu) => L-Glutamyl-tRNA(Glu) + Diphosphate + AMP in the cytosol. Glutamyl-tRNA synthetase (EC 6.1.1, 6.1.1.17, 6.1.1.24), encoded by Avin_20110.
- H+ + L-Glutamyl-tRNA(Glu) + NADPH => L-Glutamate 1-semialdehyde + NADP+ + TRNA (Glu) in the cytosol. Glutamyl-tRNA reductase (EC 1.2.1.70), encoded by Avin_41480.
- L-Glutamate 1-semialdehyde <=> 5-Amino-4-oxopentanoate in the cytosol. Glutamate-1-semialdehyde aminotransferase (EC 5.4.3.8), encoded by Avin_09260.
- 2 5-Amino-4-oxopentanoate => H+ + 2 H2O + Porphobilinogen in the cytosol. Porphobilinogen synthase (EC 4.2.1.24), encoded by Avin_47450.
- H2O + 4 Porphobilinogen => 4 Ammonium + Hydroxymethylbilane in the cytosol. Hydroxymethylbilane synthase (EC 2.5.1.61, 4.3.1.8), encoded by Avin_47600.
- Hydroxymethylbilane => Uroporphyrinogen III + H2O in the cytosol. Uroporphyrinogen-III synthase (EC 4.2.1.75), encoded by Avin_47590.
- 4 H+ + Uroporphyrinogen III => Coproporphyrinogen III + 4 CO2 in the cytosol. Uroporphyrinogen decarboxylase (uroporphyrinogen III) (EC 4.1.1.37), encoded by Avin_45190.
- 2 H+ + O2 + Coproporphyrinogen III => 2 H2O + Protoporphyrinogen IX + 2 CO2 in the cytosol. Coproporphyrinogen oxidase (O2 required) (EC 1.3.3.3), encoded by Avin_00220.
- 3 Fumarate + Protoporphyrinogen IX => Protoporphyrin + 3 Succinate in the cytosol. Protoporphyrinogen oxidase (anaerobic) (EC 1.3.3.4), encoded by Avin_46050.
- Protoporphyrin + Fe2+ => 2 H+ + Protoheme in the cytosol. Ferrochelatase (EC 4.99.1.1), encoded by Avin_41370.
- Farnesyl diphosphate + H2O + Protoheme => Diphosphate + Heme O in the cytosol. Heme O synthase (EC 2.5.1.-), encoded by Avin_00940.
- Heme O + H2O => 4 H+ + Heme A C49H55FeN4O6 in the cytosol. Heme A synthase (EC 1.3), encoded by Avin_00950.
- Propanoyl-CoA + Succinate => Propionate (n-C3:0) + Succinyl-CoA in the cytosol. Propanoyl-CoA: succinate CoA-transferase (EC 2.8.3.1), encoded by Avin_16440 or Avin_16700 or Avin_18740.
- ATP + Propionate (n-C3:0) + CoA => ADP + Phosphate + Propanoyl-CoA in the cytosol. Acetate-CoA ligase (ADP-forming) (EC 6.2.1.13), encoded by Avin_10660 or Avin_34530 or Avin_42750.
- Phosphate + Propanoyl-CoA => Propanoyl phosphate + CoA in the cytosol. Phosphate acetyltransferase (EC 2.3.1.222, 2.3.1.8), encoded by Avin_34550 or Avin_41130.
- Propanoyl phosphate + ADP <=> ATP + Propionate (n-C3:0) in the cytosol. Propionate kinase (EC 2.7.2.15), encoded by Avin_34560 or Avin_41120.
- Propanoyl-CoA + H2O + Oxaloacetate => H+ + 2-Methylcitrate + CoA in the cytosol. 2-methylcitrate synthase (EC 2.3.3.5), encoded by Avin_23220.
- 2-Methylcitrate => Cis-2-Methylaconitate + H2O in the cytosol. 2-methylcitrate dehydratase (EC 4.2.1.79), encoded by Avin_23230.
- Cis-2-Methylaconitate + H2O <=> Methylisocitrate in the cytosol. 2-methylisocitrate dehydratase (EC 4.2.1.99), encoded by Avin_23470.
- Methylisocitrate <=> Succinate + Pyruvate in the cytosol. Methylisocitrate lyase (EC 4.1.3.30), encoded by Avin_23210.
- H+ + 2-Oxobutanoate + Pyruvate => (S)-2-Aceto-2-hydroxybutanoate + CO2 in the cytosol. 2-aceto-2-hydroxybutanoate synthase (EC 2.2.1.6), encoded by Avin_42520 and Avin_42510.
- H+ + (S)-2-Aceto-2-hydroxybutanoate + NADPH <=> NADP+ + (R)-2,3-Dihydroxy-3-methylpentanoate in the cytosol. Ketol-acid reductoisomerase (2-Acetolactate) (EC 1.1.1.86), encoded by Avin_42500.
- (R)-2,3-Dihydroxy-3-methylpentanoate => H2O + (S)-3-Methyl-2-oxopentanoate in the cytosol. Dihydroxy-acid dehydratase (2,3-dihydroxy-3-methylpentanoate) (EC 4.2.1.9), encoded by Avin_03310.
- 2-Oxoglutarate + L-Isoleucine <=> L-Glutamate + (S)-3-Methyl-2-oxopentanoate in the cytosol. Isoleucine transaminase (EC 2.6.1.42), encoded by Avin_44880.
- NAD+ + CoA + (S)-3-Methyl-2-oxopentanoate => NADH + CO2 + 2-Methylbutanoyl-CoA in the cytosol. 2-oxoisovalerate dehydrogenase (acylating; 3-methyl-2-oxopentanoate) (EC 1.2.1, 1.2.1.25), encoded by Avin_10770 and Avin_10780 and Avin_10790 and Avin_36580 and Avin_29770 and Avin_29750.
- H+ + (S)-3-Methyl-2-oxopentanoate + Lipoamide <=> CO2 + S-(2-Methylbutanoyl)-dihydrolipoamide in the cytosol. 3-Methyl-2-oxopentanoate:lipoamide oxidoreductase(decarboxylating and acceptor-2-methylpropanoylating) (EC 1.2.4.4), encoded by Avin_10780.
- 2-Oxoglutarate + L-Valine <=> 3-Methyl-2-oxobutanoate + L-Glutamate in the cytosol. Valine transaminase (EC 2.6.1.42, 2.6.1.6), encoded by Avin_44880.
- Acetyl-CoA + 3-Methyl-2-oxobutanoate + H2O => H+ + 3-Carboxy-3-hydroxy-4-methylpentanoate + CoA in the cytosol. 2-isopropylmalate synthase (EC 2.3.3.13), encoded by Avin_42440.
- H2O + 2-Isopropylmaleate <=> 3-Carboxy-3-hydroxy-4-methylpentanoate in the cytosol. 2-isopropylmalate hydratase (EC 4.2.1.33), encoded by Avin_09800 or (Avin_34270 and Avin_09810) or Avin_34280.
- 3-Methyl-2-oxobutanoate + 5,10-Methylenetetrahydrofolate + H2O => 5,6,7,8-Tetrahydrofolate + 2-Dehydropantoate in the cytosol. 3-methyl-2-oxobutanoate hydroxymethyltransferase (EC 2.1.2.11), encoded by Avin_42710 or Avin_46440.
- H+ + 2-Dehydropantoate + NADPH => NADP+ + (R)-Pantoate in the cytosol. 2-dehydropantoate 2-reductase (EC 1.1.1.169), encoded by Avin_13400 or Avin_03720 or Avin_45590.
- Beta-Alanine + ATP + (R)-Pantoate => H+ + (R)-Pantothenate + Diphosphate + AMP in the cytosol. Pantothenate synthase (EC 6.3.2.1), encoded by Avin_42720.
- (R)-Pantothenate + ATP => H+ + ADP + D-4'-Phosphopantothenate in the cytosol. Pantothenate kinase (EC 2.7.1.33), encoded by Avin_48100.
- CTP + L-Cysteine + D-4'-Phosphopantothenate => H+ + Diphosphate + CMP + N-((R)-4-Phosphopantothenoyl)-L-cysteine in the cytosol. Phosphopantothenate-cysteine ligase (EC 6.3.2.5), encoded by Avin_02930.
- H+ + N-((R)-4-Phosphopantothenoyl)-L-cysteine => Pantetheine 4'-phosphate + CO2 in the cytosol. Phosphopantothenoylcysteine decarboxylase (EC 4.1.1.36), encoded by Avin_39300.
- H+ + Pantetheine 4'-phosphate + ATP => Diphosphate + Dephospho-CoA in the cytosol. Pantetheine-phosphate adenylyltransferase (EC 2.7.7.3), encoded by Avin_03490.
- ATP + Dephospho-CoA => H+ + ADP + CoA in the cytosol. Dephospho-CoA kinase (EC 2.7.1.24), encoded by Avin_12060.
- ATP + Dephospho-CoA => 2'-(5''-triphosphoribosyl)-3'-dephospho-CoA + Adenine in the cytosol. Triphosphoribosyl-dephospho-CoA synthase (EC 2.4.2.52), encoded by Avin_10280.
- CTP + L-Cysteine + D-4'-Phosphopantothenate => H+ + Phosphate + CDP + N-((R)-4-Phosphopantothenoyl)-L-cysteine in the cytosol. Phosphopantothenate-cysteine ligase (EC 6.3.2.5), encoded by Avin_02930.
- Reduced thioredoxin + CDP => Oxidized thioredoxin + H2O + DCDP in the cytosol. Ribonucleoside-diphosphate reductase (CDP) (EC 1.17.4.1), encoded by (Avin_00800 and Avin_00810) or (Avin_33290 and Avin_33300).
- ATP + DCMP <=> ADP + DCDP in the cytosol. Cytidylate kinase (dCMP) (EC 2.7.4.13, 2.7.4.14, 2.7.4.25), encoded by Avin_15860.
- ATP + DCDP <=> ADP + DCTP in the cytosol. Nucleoside-diphosphate kinase (ATP:dCDP) (EC 2.7.4.6), encoded by Avin_39280 or Avin_40330.
- DCTP + H2O => H+ + Diphosphate + DCMP in the cytosol. Nucleoside triphosphate pyrophosphorylase (dctp) (EC 3.6.1.12, 3.6.1.65, 3.6.1.9), encoded by Avin_36950.
- DCMP + H2O => Phosphate + Deoxycytidine in the cytosol. 5'-nucleotidase (dCMP) (EC 3.1.3.5, 3.1.3.89), encoded by Avin_38710.
- NAD+ + DCTP => H+ + NADP+ + DCDP in the cytosol. NAD kinase  dCTP (EC 2.7.1.23), encoded by Avin_33820.
- H+ + Oxidized thioredoxin + NADPH => NADP+ + Reduced thioredoxin in the cytosol. Thioredoxin reductase (NADPH) (EC 1.6.4.5, 1.8.1.9), encoded by (Avin_28230 and Avin_47420) or (Avin_45140 and Avin_28230).
- ADP + Reduced thioredoxin => DADP + Oxidized thioredoxin + H2O in the cytosol. Ribonucleoside-diphosphate reductase (ADP) (EC 1.17.4.1), encoded by (Avin_00800 and Avin_00810) or (Avin_33290 and Avin_33300).
- DADP + ATP <=> ADP + DATP in the cytosol. Nucleoside-diphosphate kinase (ATP:dADP) (EC 2.7.4.6), encoded by Avin_39280 or Avin_40330.
- DATP + H2O => H+ + Diphosphate + DAMP in the cytosol. Nucleoside triphosphate pyrophosphorylase (datp) (EC 3.6.1.19, 3.6.1.9), encoded by Avin_36950.
- H2O + DAMP => Phosphate + Deoxyadenosine in the cytosol. 5'-nucleotidase (dAMP) (EC 3.1.3.5, 3.1.3.89), encoded by Avin_38710.
- H+ + Deoxyadenosine + H2O => Ammonium + Deoxyinosine in the cytosol. Deoxyadenosine deaminase (EC 3.5.4.4), encoded by Avin_22210.
- Phosphate + Deoxyinosine <=> Hypoxanthine + 2-Deoxy-D-ribose 1-phosphate in the cytosol. Purine-nucleoside phosphorylase (Deoxyinosine) (EC 2.4.2.1, 2.4.2.4), no gene assigned.
- 2-Deoxy-D-ribose 1-phosphate <=> 2-Deoxy-D-ribose 5-phosphate in the cytosol. Phosphopentomutase 2 (deoxyribose) (EC 5.4.2.7), no gene assigned.
- 2-Deoxy-D-ribose 5-phosphate => Glyceraldehyde 3-phosphate + Acetaldehyde in the cytosol. Deoxyribose-phosphate aldolase (EC 4.1.2.4), no gene assigned.
- NAD+ + CoA + Acetaldehyde <=> H+ + Acetyl-CoA + NADH in the cytosol. Acetaldehyde dehydrogenase (acetylating) (EC 1.2.1.10), encoded by Avin_08700 or Avin_15120 or Avin_30580 or Avin_42130.
- Acetyl-CoA + Phosphate <=> Acetyl phosphate + CoA in the cytosol. Phosphotransacetylase (EC 2.3.1.8), encoded by Avin_34550 or Avin_41130.
- Acetate + ATP <=> Acetyl phosphate + ADP in the cytosol. Acetate kinase (EC 2.7.2.1, 2.7.2.15), encoded by Avin_34560 or Avin_41120 or Avin_39610 or Avin_34560 or Avin_41120.
- Acetyl-CoA + Acetoacetate => Acetate + Acetoacetyl-CoA in the cytosol. Acetyl-CoA:acetoacetyl-CoA transferase (EC 2.8.3.8, 2.8.3.9), encoded by Avin_17560 or (Avin_51590 and Avin_17570).
- H+ + Acetoacetyl-CoA + NADH <=> NAD+ + (S)-3-Hydroxybutanoyl-CoA in the cytosol. 3-hydroxyacyl-CoA dehydrogenase (acetoacetyl-CoA) (EC 1.1.1.35), encoded by Avin_14440 or Avin_16390 or Avin_17350 or Avin_25220 or Avin_14440 or Avin_16390 or Avin_17350 or Avin_25220.
- (S)-3-Hydroxybutanoyl-CoA <=> H2O + Crotonoyl-CoA in the cytosol. 3-hydroxyacyl-CoA dehydratase (3-hydroxybutanoyl-CoA) (EC 4.2.1.150, 4.2.1.17, 4.2.1.55), encoded by Avin_14440 or Avin_16390.
- FADH2 + Crotonoyl-CoA => Butanoyl-CoA + FAD in the cytosol. Acyl-CoA dehydrogenase (butanoyl-CoA), encoded by Avin_15450 or Avin_21490 or Avin_25050 or Avin_30890 or Avin_31100 or Avin_31210 or Avin_43530 or Avin_43760.
- Acetyl-CoA + Butanoyl-CoA <=> 3-Oxohexanoyl-CoA + CoA in the cytosol. Acetyl-CoA C-acyltransferase (butanoyl-CoA) (r) (EC 2.3.1.16, 2.3.1.9), encoded by Avin_14450 or Avin_23640 or Avin_38200 or Avin_51560.
- H+ + 3-Oxohexanoyl-CoA + NADH <=> NAD+ + (S)-3-Hydroxyhexanoyl-CoA in the cytosol. 3-hydroxyacyl-CoA dehydrogenase (3-oxohexanoyl-CoA) (EC 1.1.1.211, 1.1.1.35), encoded by Avin_14440 or Avin_16390 or Avin_17350 or Avin_25220 or Avin_14440 or Avin_16390 or Avin_17350 or Avin_25220.
- (S)-3-Hydroxyhexanoyl-CoA <=> Trans-Hex-2-enoyl-CoA + H2O in the cytosol. 3-hydroxyacyl-CoA dehydratase (3-hydroxyhexanoyl-CoA) (EC 4.2.1.17, 4.2.1.74), encoded by Avin_14440 or Avin_16390.
- Hexanoyl-CoA (n-C6:0CoA) + FAD <=> FADH2 + Trans-Hex-2-enoyl-CoA in the cytosol. Acyl-CoA dehydrogenase (hexanoyl-CoA) (EC 1.3.99.3), encoded by Avin_15490.
- Phosphate + Butanoyl-CoA <=> CoA + Butanoyl phosphate in the cytosol. Phosphate butyryltransferase (EC 2.3.1.19), encoded by Avin_44020.
- Butanoyl-CoA + FAD => FADH2 + Crotonoyl-CoA in the cytosol. Acyl-CoA dehydrogenase (butanoyl-CoA) (EC 1.3.3.6, 1.3.8.1, 1.3.8.7), no gene assigned.
- 2 NADH + Crotonoyl-CoA + Ferredoxin (oxidized form 4:2) => 2 NAD+ + Butanoyl-CoA + Ferredoxin (reduced form 4:2) in the cytosol. Acyl-CoA dehydrogenase (butanoyl-CoA), ferredoxin coupled, encoded by Avin_10530 and Avin_10520. Closed in the default model.
- 6 H+ + 4 hydroxybenoyl CoA + Ferredoxin (reduced form 4:2) => H2O + Benzoyl-CoA + Ferredoxin (oxidized form 4:2) in the cytosol. 4-hydroxybenzoylCoA reducatse, encoded by Avin_14220 or Avin_34330.
- 2 S-Adenosyl-L-methionine + Coproporphyrinogen III + 2 NADPH + 2 Ferredoxin (oxidized form 4:2) => 2 H+ + 2 L-Methionine + 2 5'-Deoxyadenosine + 2 NADP+ + Protoporphyrinogen IX + 2 CO2 + 2 Ferredoxin (reduced form 4:2) in the cytosol. Oxygen Independent coproporphyrinogen-III oxidase, encoded by Avin_03000.
- 5'-Deoxyadenosine + H2O => 5'-deoxyribose + Adenine in the cytosol. 5'-deoxyadenosine nuclosidase, encoded by Avin_08740.
- H+ + 2-C-methyl-D-erythritol 2,4-cyclodiphosphate + Ferredoxin (reduced form 4:2) => H2O + 1-hydroxy-2-methyl-2-(E)-butenyl 4-diphosphate + Ferredoxin (oxidized form 4:2) in the cytosol. 2C-methyl-D-erythritol 2,4 cyclodiphosphate dehydratase, encoded by Avin_40290.
- FADH2 + 2 NAD+ + Ferredoxin (reduced form 4:2) <=> 2 NADH + FAD + Ferredoxin (oxidized form 4:2) in the cytosol. NAD:FAD oxidoreductase, encoded by Avin_03780 and Avin_18430 and Avin_20830 and Avin_21900 and Avin_37800 and Avin_39430.
- H+ + 1-hydroxy-2-methyl-2-(E)-butenyl 4-diphosphate + NADH => NAD+ + H2O + Dimethylallyl diphosphate in the cytosol. 1-hydroxy-2-methyl-2-(E)-butenyl 4-diphosphate reductase (dmpp) (EC 1.17.1.2), encoded by Avin_11810.
- Isopentenyl diphosphate + Dimethylallyl diphosphate => Geranyl diphosphate + Diphosphate in the cytosol. Dimethylallyltranstransferase (EC 2.5.1.1), encoded by Avin_07880 or Avin_20600.
- Geranyl diphosphate + Isopentenyl diphosphate => Diphosphate + Farnesyl diphosphate in the cytosol. Geranyltranstransferase (EC 2.5.1.10), encoded by Avin_07880 or Avin_20600.
- Farnesyl diphosphate + 8 Isopentenyl diphosphate => 8 Diphosphate + Undecaprenyl diphosphate in the cytosol. Undecaprenyl diphosphate synthase (EC 2.5.1, 2.5.1.31, 2.5.1.), encoded by Avin_28720.
- Undecaprenyl diphosphate + H2O => H+ + Phosphate + Undecaprenyl phosphate in the cytosol. Undecaprenyl-diphosphatase, encoded by Avin_28720.
- UDP-N-acetylmuramoyl-L-alanyl-D-glutamyl-meso-2,6-diaminopimeloyl-D-alanyl-D-alanine + Undecaprenyl phosphate => UMP + Undecaprenyl-diphospho-N-acetylmuramoyl-L-alanyl-D-glutamyl-meso-2,6-diaminopimeloyl-D-alanyl-D-alanine in the cytosol. Phospho-N-acetylmuramoyl-pentapeptide-transferase (meso-2,6-diaminopimelate) (EC 2.7.8.13), encoded by Avin_13220.
- Undecaprenyl-diphospho-N-acetylmuramoyl-L-alanyl-D-glutamyl-meso-2,6-diaminopimeloyl-D-alanyl-D-alanine + UDP-N-acetyl-D-glucosamine => H+ + Undecaprenyl-diphospho-N-acetylmuramoyl-(N-acetylglucosamine)-L-ala-D-glu-meso-2,6-diaminopimeloyl-D-ala-D-ala + UDP in the cytosol. UDP-N-acetylglucosamine-N-acetylmuramyl-(pentapeptide)pyrophosphoryl-undecaprenol N-acetylglucosamine transferase (EC 2.4.1.227), encoded by Avin_13250.
- UMP + H2O => Phosphate + Uridine in the cytosol. 5'-nucleotidase (UMP) (EC 3.1.3.5), encoded by Avin_38710.
- Phosphate + Uridine <=> Uracil + Alpha-D-Ribose 1-phosphate in the cytosol. Pyrimidine-nucleoside phosphorylase (uracil) (EC 2.4.2.2, 2.4.2.3), encoded by Avin_41760.
- Alpha-D-Ribose 1-phosphate <=> Alpha-D-Ribose 5-phosphate in the cytosol. Phosphopentomutase (EC 5.4.2, 5.4.2.2, 5.4.2.7), encoded by Avin_02910.
- Alpha-D-Ribose 5-phosphate + D-Xylulose 5-phosphate <=> Glyceraldehyde 3-phosphate + Sedoheptulose 7-phosphate in the cytosol. Transketolase (EC 2.2.1.1), encoded by Avin_05570 or Avin_22150 or Avin_27330.
- Glyceraldehyde 3-phosphate + Sedoheptulose 7-phosphate <=> D-Erythrose 4-phosphate + D-Fructose 6-phosphate in the cytosol. Transaldolase (EC 2.2.1.2), encoded by Avin_22140 or Avin_27340 or Avin_32700.
- Phosphoenolpyruvate + D-Erythrose 4-phosphate + H2O => Phosphate + 2-Dehydro-3-deoxy-D-arabino-heptonate 7-phosphate in the cytosol. 3-deoxy-D-arabino-heptulosonate 7-phosphate synthetase (EC 2.5.1.54), encoded by Avin_23130 or Avin_33210.
- 2-Dehydro-3-deoxy-D-arabino-heptonate 7-phosphate => Phosphate + 3-Dehydroquinate in the cytosol. 3-dehydroquinate synthase (EC 4.2.3.4), encoded by Avin_45240.
- 3-Dehydroquinate => 3-Dehydroshikimate + H2O in the cytosol. 3-dehydroquinate dehydratase, irreversible (EC 4.2.1.10), encoded by Avin_06970 or Avin_38070.
- H+ + 3-Dehydroshikimate + NADPH <=> Shikimate + NADP+ in the cytosol. Shikimate dehydrogenase (EC 1.1.1.25, 1.1.1.282), encoded by (Avin_20210 or Avin_00230 or Avin_03620) and Avin_38080 and Avin_46700.
- Shikimate + ATP => H+ + ADP + Shikimate 5-phosphate in the cytosol. Shikimate kinase (EC 2.7.1.71), encoded by Avin_45250.
- Phosphoenolpyruvate + Shikimate 5-phosphate <=> Phosphate + 5-O-(1-Carboxyvinyl)-3-phosphoshikimate in the cytosol. 3-phosphoshikimate 1-carboxyvinyltransferase (EC 2.5.1.19), encoded by Avin_15850.
- 5-O-(1-Carboxyvinyl)-3-phosphoshikimate => Phosphate + Chorismate in the cytosol. Chorismate synthase (EC 4.2.3.5), no gene assigned.
- Chorismate + L-Glutamine => H+ + L-Glutamate + Anthranilate + Pyruvate in the cytosol. Anthranilate synthase (EC 4.1.3.27), encoded by Avin_46130 and Avin_46640.
- Anthranilate + 5-Phospho-alpha-D-ribose 1-diphosphate => N-(5-Phospho-D-ribosyl)anthranilate + Diphosphate in the cytosol. Anthranilate phosphoribosyltransferase (EC 2.4.2.18), encoded by Avin_46120.
- N-(5-Phospho-D-ribosyl)anthranilate => 1-(2-Carboxyphenylamino)-1-deoxy-D-ribulose 5-phosphate in the cytosol. Phosphoribosylanthranilate isomerase (irreversible) (EC 5.3.1.24), encoded by Avin_34210.
- H+ + 1-(2-Carboxyphenylamino)-1-deoxy-D-ribulose 5-phosphate => C'-(3-Indolyl)-glycerol 3-phosphate + H2O + CO2 in the cytosol. Indole-3-glycerol-phosphate synthase (EC 4.1.1.48), encoded by Avin_46110.
- C'-(3-Indolyl)-glycerol 3-phosphate => Glyceraldehyde 3-phosphate + Indole in the cytosol. Tryptophan synthase (indoleglycerol phosphate) (EC 4.1.2.8, 4.2.1.20), encoded by Avin_02120 and Avin_02130.
- H+ + Glyceraldehyde 3-phosphate + Pyruvate => 1-deoxy-D-xylulose 5-phosphate + CO2 in the cytosol. 1-deoxy-D-xylulose 5-phosphate synthase (EC 2.2.1.7), encoded by Avin_07870 or Avin_20590.
- H+ + 1-deoxy-D-xylulose 5-phosphate + NADPH => 2-C-methyl-D-erythritol 4-phosphate + NADP+ in the cytosol. 1-deoxy-D-xylulose reductoisomerase (EC 1.1.1.267), encoded by Avin_38930.
- H+ + CTP + 2-C-methyl-D-erythritol 4-phosphate => 4-(cytidine 5'-diphospho)-2-C-methyl-D-erythritol + Diphosphate in the cytosol. 2-C-methyl-D-erythritol 4-phosphate cytidylyltransferase (EC 2.7.7.60), encoded by Avin_38770.
- 4-(cytidine 5'-diphospho)-2-C-methyl-D-erythritol + ATP => H+ + 2-phospho-4-(cytidine 5'-diphospho)-2-C-methyl-D-erythritol + ADP in the cytosol. 4-(cytidine 5'-diphospho)-2-C-methyl-D-erythritol kinase (EC 2.7.1.148), encoded by Avin_41510.
- 2-phospho-4-(cytidine 5'-diphospho)-2-C-methyl-D-erythritol => 2-C-methyl-D-erythritol 2,4-cyclodiphosphate + CMP in the cytosol. 2-C-methyl-D-erythritol 2,4-cyclodiphosphate synthase (EC 4.6.1.12), encoded by Avin_38730.
- H+ + 2 Flavodoxin reduced + 2-C-methyl-D-erythritol 2,4-cyclodiphosphate => H2O + 2 Flavodoxin semi oxidized + 1-hydroxy-2-methyl-2-(E)-butenyl 4-diphosphate in the cytosol. 2C-methyl-D-erythritol 2,4 cyclodiphosphate dehydratase, encoded by (Avin_40290 and Avin_01710) or Avin_32110.
- 2 Flavodoxin semi oxidized + Pyruvate + CoA <=> H+ + 2 Flavodoxin reduced + Acetyl-CoA + CO2 in the cytosol. Pyruvate synthase, encoded by (Avin_01710 or Avin_32110 or Avin_45950) and (Avin_20800 or Avin_35820).
- Acetyl-CoA + Butyrate (n-C4:0) => Acetate + Butanoyl-CoA in the cytosol. Acetyl-CoA:butyrate-CoA transferase (EC 2.8.3.8), encoded by Avin_17560 or (Avin_51590 and Avin_17570).
- Acetyl-CoA + Oxalate <=> Acetate + Oxalyl-CoA in the cytosol. Acetyl-CoA:oxalate CoA-transferase, encoded by Avin_24890.
- Acetate + Succinyl-CoA <=> Acetyl-CoA + Succinate in the cytosol. Succinyl-CoA:acetate CoA transferase (EC 2.8.3.18), encoded by Avin_16440 or Avin_16700 or Avin_18740.
- Acetyl-CoA + Glyoxylate + H2O => H+ + L-Malate + CoA in the cytosol. Malate synthase (EC 2.3.3.9), encoded by Avin_05920 or Avin_43290.
- Fumarate + H2O <=> L-Malate in the cytosol. Fumarase (EC 4.2.1.2), encoded by Avin_27180 or Avin_34880.
- L-Malate + NADP+ => NADPH + Pyruvate + CO2 in the cytosol. Malic enzyme (NADP) (EC 1.1.1.40), encoded by Avin_43250 or Avin_45330.
- H+ + 2 Pyruvate => (S)-2-Acetolactate + CO2 in the cytosol. Acetolactate synthase (EC 2.2.1.6), encoded by Avin_42520 and Avin_42510.
- (R)-2,3-Dihydroxy-3-methylbutanoate + NADP+ <=> H+ + (S)-2-Acetolactate + NADPH in the cytosol. Ketol-acid reductoisomerase (2,3-dihydroxy-3-methylbutanoate) (EC 1.1.1.383, 1.1.1.86), encoded by Avin_42500.
- ATP + H2O + Pyruvate => Phosphoenolpyruvate + 2 H+ + Phosphate + AMP in the cytosol. Phosphoenolpyruvate synthase (EC 2.7.9.2), encoded by Avin_23280.
- Phosphoenolpyruvate + H+ + ADP => ATP + Pyruvate in the cytosol. Pyruvate kinase (EC 2.7.1.40), encoded by Avin_22190 or Avin_27240 or Avin_38410 or Avin_43370 or Avin_49990 or Avin_51330.
- 2-Dehydro-3-deoxy-D-galactonate 6-phosphate <=> Glyceraldehyde 3-phosphate + Pyruvate in the cytosol. 2-dehydro-3-deoxy-6-phosphogalactonate aldolase (EC 4.1.2.21, 4.1.2.55), encoded by Avin_51320.